APOBEC3F (apolipoprotein B mRNA editing enzyme catalytic subunit 3F)
Homo sapiens, CollecTRI2

Regulator class: candidate transcription cofactor
Content: signed links from curated resources and from text mining of abstracts (ExTRI2); counts in brackets are statements of an increase or a decrease

Activated targets (1):
- AFP (alpha fetoprotein): ExTRI2; PMID 26221327
